RHEA:65976: 7-dehydrocholesterol + hnu = previtamin D3

Left side:
- 7-dehydrocholesterol [cholesta-5,7-dien-3β-ol]: CHEBI:17759; formula C27H44O, charge 0; SMILES CC(C)CCC[C@@H](C)[C@H]1CC[C@H]2C3=CC=C4C[C@@H](O)CC[C@]4(C)[C@H]3CC[C@]12C
- hnu [photon]: CHEBI:30212
Right side:
- previtamin D3: CHEBI:8403; formula C27H44O, charge 0; SMILES CC1=C(/C=C\C2=CCC[C@]3(C)[C@@H]([C@H](C)CCCC(C)C)CC[C@@H]23)C[C@@H](O)CC1
Reaction SMILES (left to right): [H][C@@]12CC[C@]([H])([C@H](C)CCCC(C)C)[C@@]1(C)CC[C@@]1([H])/C2=C\C=C2\C[C@@H](O)CC[C@@]21C>>[H][C@@]12CC[C@]([H])([C@H](C)CCCC(C)C)[C@@]1(C)CCC=C2/C=C\C1=C(C)CC[C@H](O)C1
Status: approved, chemically balanced.
Cross-references: MetaCyc RXN-9827
Comment: This reaction can occur spontaneously. It occurs in the presence of UV light.

Literature: PMID:10876100
